# Gabrb3 (GABRB3, gamma-aminobutyric acid type A receptor subunit beta 3)

Organism: Mus musculus
Source: PhosphoSitePlus regulatory sites

Modified sites with a known effect (3):
- S406 phosphorylation: GIQYRKQsMPKEGHG | domain Neur_chan_memb | function: activity, induced | note: potentiated GABA currents; rapid insertion of GABA receptors at the cell surface and enhanced tonic current | PMID 17442679; 22531784
- S432 phosphorylation: KTHLRRRsSQLKIKI | domain Neur_chan_memb | function: molecular association, regulation | process: cytoskeletal reorganization | protein binding: AP-2 alpha (disrupted) | note: increased dendritic spine density, alterations in GABRB3 expression, decreased social interaction and repetitive-like behavior in S408/9A mice | PMID 18184780; 26627235
- S433 phosphorylation: THLRRRSsQLKIKIP | domain Neur_chan_memb | function: molecular association, regulation; receptor desensitization, altered | process: cytoskeletal reorganization | protein binding: AP-2 alpha (disrupted) | note: increased dendritic spine density, alterations in GABRB3 expression, decreased social interaction and repetitive-like behavior in S408/9A mice | PMID 14684872; 18184780; 26627235

Protein type: Channel, chloride; Channel, ligand-gated; Membrane protein, integral; Membrane protein, multi-pass; Transporter; Transporter, ion channel
UniProt: P63080
